Pathway figure: Summary of some of the effects of allicin on eukaryotic cells
Paper: Allicin, the Odor of Freshly Crushed Garlic: A Review of Recent Progress in Understanding Allicin’s Effects on Cells . Jan Borlinghaus, et al. Molecules. 2021 Mar;26(6):1505. PMC8001868, Figure 5
Candidate Homo sapiens genes, from OCR of the figure and alias matching: IMPACT, KEAP1, YAP1

Caption: Summary of some of the effects of allicin on eukaryotic cells. Selected proteins are directly S-thioallylated and their biochemical function is thus altered (in most cases inhibition). This manifests itself in a general oxidative stress response, changes in metabolism and the cytoskeleton, an altered immune response and an influence on polyamine metabolism. A direct influence on cell membrane integrity can also be observed. At the same time, cells also respond to allicin exposure, for example through redox-sensitive transcription factors whose activity can be stimulated by allicin. Typical factors are the Nrf2-Keap1 system in mammals or the Yap1 transcription factor in yeast. These lead to the activation of protective mechanisms against oxidative stress. Various defense mechanisms are subsequently activated, with GSH synthesis being of particular importance. Associated with this is the Pentose Phosphate Pathway, in heterotrophic organisms the most important source of NADPH, the electron donor for glutathione reductase (Glr, GR). However, the expression of anti-apoptotic genes is also significant for protection against allicin, as is the phytohormone jasmonic acid in plants. Thioredoxins, especially Trx2, also seem to play a subordinate role, and their contribution is not as marked as that of the glutathione system. At = Arabidopsis thaliana, Cc = Chara corallina, Hs = Homo sapiens, Rd = Rhoeo discolor, Sc = Saccharomyces cerevisiae [,,,,,,,].
